4-phenylbutyric acid
Capra hircus, Comparative Toxicogenomics Database, MeSH C075773

Interactions in context:
- 4-phenylbutyric acid inhibits the reaction [T-2 Toxin results in increased expression of DDIT3 protein] (PMID 29893033)
- 4-phenylbutyric acid inhibits the reaction [T-2 Toxin results in decreased expression of HSPA5 protein] (PMID 29893033)
- 4-phenylbutyric acid inhibits the reaction [T-2 Toxin results in decreased expression of IL10 mRNA] (PMID 29893033)
- 4-phenylbutyric acid inhibits the reaction [T-2 Toxin results in decreased expression of IL1B mRNA] (PMID 29893033)
- 4-phenylbutyric acid inhibits the reaction [T-2 Toxin results in decreased expression of IL6 mRNA] (PMID 29893033)
- 4-phenylbutyric acid inhibits the reaction [T-2 Toxin results in decreased expression of TNF mRNA] (PMID 29893033)

Effects on cell and tissue processes:
- 4-phenylbutyric acid inhibits the reaction [T-2 Toxin results in increased positive regulation of apoptotic process], in Endometrium, Epithelial Cells, Cell Line (PMID 29893033)
- 4-phenylbutyric acid inhibits the reaction [T-2 Toxin results in increased positive regulation of response to endoplasmic reticulum stress], in Endometrium, Epithelial Cells, Cell Line (PMID 29893033)
